Relations of Homo sapiens UQCRHP2 in Comparative Toxicogenomics Database, through Pathway Commons

UQCRHP2 is affected by chloropicrin [PMID 26352163].